KDM6A (lysine (K)-specific demethylase 6A)
Signalling relations curated in SPIKE. Organism: Homo sapiens.

- Member of: MLL3/4-COMPASS (complex)
- Upstream: MYC inhibits (-) KDM6A by transcription regulation. MYC putative target genes [Zeller 2006, PMID 17093053]
- Downstream: KDM6A activates (+) the regulation of H3K27-unmet by H3K27-met by demethylation, acting on H3K27-met [Shi 2007, PMID 17909537]
- Downstream: KDM6A activates (+) H3 by demethylation, acting on H3C7 [Wang 2010, PMID 20123895]
- Downstream: KDM6A activates (+) RB1 by transcription regulation [Wang 2010, PMID 20123895]
- Interacts with: SMAD9 (Y2H) [PMID 15231748]